C5a-C8y:O5a+*-*+C8y:C2b+N4y-C8x+N4y; C6a-C8y:O6a+*-*+C8y:C2c+O6a-C8y+O1a
KEGG reaction class RC02505 (atom-type changes at the reaction centre, the different atoms and the matched atoms)

Substrate-product pairs
- 5-Amino-4-chloro-2-(2,3-dihydroxyphenyl)-3(2H)-pyridazinone / 5-Amino-4-chloro-2-(5-hydroxymuconoyl)-3(2H)-pyridazinone

Reactions
- 5-Amino-4-chloro-2-(2,3-dihydroxyphenyl)-3(2H)-pyridazinone + Oxygen <=> 5-Amino-4-chloro-2-(5-hydroxymuconoyl)-3(2H)-pyridazinone (R04602)
